Reaction: GDP + Fucosyl galactosylgloboside = GDP-L-fucose + Galactosylgloboside
Not balanced or not checked.
Compounds:
- GDP (MNXM1103285; chebi:58189), C10H12N5O11P2, charge -3, SMILES NC1=NC2=C(N=CN2[C@@H]2O[C@H](COP(=O)([O-])OP(=O)([O-])[O-])[C@@H](O)[C@H]2O)C(=O)N1
- Fucosyl galactosylgloboside (MNXM163390; biggM:fucgalgbside_cho)
- GDP-L-fucose (MNXM1364175; chebi:17009), C16H25N5O15P2, charge 0, SMILES C[C@@H]1OC(OP(=O)(O)OP(=O)(O)OC[C@H]2O[C@@H](N3C=NC4=C3N=C(N)NC4=O)[C@H](O)[C@@H]2O)[C@@H](O)[C@H](O)[C@@H]1O
- Galactosylgloboside (MNXM736131; biggM:galgbside_cho)

The same reaction in each source database:
- BiGG: GDP C10H12N5O11P2 + H+ + Fucosyl galactosylgloboside = GDP-L-fucose + Galactosylgloboside

Names: Galactoside 2-alpha-L-fucosyltransferase 1

Source identifiers: BiGG FUT11g_cho
MetaNetX MNXR99720
